Pathway figure: Role of DGAT in glycerolipid metabolism
Paper: Identification of a gene encoding an acyl CoA:diacylglycerol acyltransferase, a key enzyme in triacylglycerol synthesis. Sylvaine Cases, et al. Proc Natl Acad Sci U S A. 1998 Oct 27;95(22):13018-13023. PMC23692, F1

Caption: Role of DGAT in glycerolipid metabolism. DAG used by DGAT potentially originates from hydrolysis of phosphatidic acid (PA), from the esterification of 2-monoacylglycerol (MAG), or from triacylglycerol (TAG) or phospholipid (PL) hydrolysis. The MAG pathway is thought to be especially important in enterocytes of the small intestine (). P, phosphate; LysoPA, lysophosphatidic acid; PC, phosphatidyl choline; PE, phosphatidyl ethanolamine.
